EC 3.4.21.80: Streptogrisin A (BRENDA)
Reaction: Hydrolysis of proteins with specificity similar to chymotrypsin
Class: Hydrolases > Acting on peptide bonds (peptidases) > Serine endopeptidases
Synonyms: Protease A, Proteinase A, Proteinase, Streptomyces griseus serine, A, SGPA, Streptomyces griseus protease A, Streptomyces griseus proteinase A, Streptomyces griseus serine proteinase 3, Streptomyces griseus serine proteinase A

Protein:
- Streptomyces griseus [Ardelt 1985, Henderson 1987, James 1980, Sielecki 1979, Delbaere 1985, Bauer 1980, Delbaere 1980, Mauer 1978, Blanchard 1994, Tomkinson 1992, Brayer 1978a, Brayer 1978b, Christensen 1985, Qasim 2013]

Substrates and products:
- model of serine protease catalytic tetrahedral intermediates; Streptomyces griseus [Delbaere 1985]
- 3 acetyl-Pro-Ala-Phe-Phe-NH2 + H2O -> acetyl-Pro-Ala-Phe-Phe + NH3 + acetyl-Pro-Ala + Phe-Phe-NH2 + acetyl-Pro-Ala-Phe + Phe-NH2 (hydrolyzed at the Ala-Phe, the Phe-Phe and the Phe-NH2 bonds); Streptomyces griseus [Bauer 1980]
- acetyl-Ala-Ala-Tyr-4-methylcoumarin 7-amide + H2O -> acetyl-Ala-Ala-Tyr + 7-amino-4-methylcoumarin; Streptomyces griseus [Christensen 1985]
- Acetyl-Pro-Ala-Ala-Phe-NH2 + H2O -> ?; Streptomyces griseus [Bauer 1980]
- Acetyl-Pro-Ala-Gly-Phe-NH2 + H2O -> ? (split at amide bond as well as at the Ala-Gly bond); Streptomyces griseus [Bauer 1980]
- Acetyl-Pro-Ala-Leu-Phe-NH2 + H2O -> Acetyl-Pro-Ala-Leu-Phe-OH + NH3 (hydrolyzed at the amide bond only); Streptomyces griseus [Bauer 1980]
- Acetyl-Pro-Ala-Pro-Phe-Leu-NH2 + H2O -> Acetyl-Pro-Ala-Pro-Phe + Leu-NH2; Streptomyces griseus [Mauer 1978]
- Acetyl-Pro-Ala-Pro-Phe-NH2 + H2O -> Acetyl-Pro-Ala-Pro-Phe-OH + NH3; Streptomyces griseus [Mauer 1978]
- Acetyl-Pro-Ala-Pro-Phe-NH2 + H2O -> Acetyl-Pro-Ala-Pro-Phe-OH + NH3 (hydrolyzed at the amide bond only); Streptomyces griseus [Bauer 1980]
- Acetyl-Pro-Ala-Pro-Phe-Tyr-NH2 + H2O -> Acetyl-Pro-Ala-Pro-Phe + Tyr-NH2; Streptomyces griseus [Mauer 1978]
- Acetyl-Pro-Ala-Pro-Trp-NH2 + H2O -> Acetyl-Pro-Ala-Pro-Trp-OH + NH3; Streptomyces griseus [Mauer 1978]
- Acetyl-Pro-Ala-Pro-Tyr-NH2 + H2O -> Acetyl-Pro-Ala-Pro-Tyr-OH + NH3; Streptomyces griseus [Mauer 1978]
- Peptide + H2O -> Hydrolyzed peptide + H2O (interacts favorably with peptides with hydrophobic non-aromatic, P2 amino acid residues, leucine being optimal); Streptomyces griseus [Bauer 1980]
- succinyl-Ala-Ala-Pro-Phe 4-nitroanilide + H2O -> succinyl-Ala-Ala-Pro-Phe + 4-nitroaniline; Streptomyces griseus [Christensen 1985]
- Succinyl-Ala-Ala-Pro-Phe-4-methylcoumarin 7-amide + H2O -> ?; Streptomyces griseus [Christensen 1985]
- succinyl-Ala-Ala-Pro-X-4-nitroanilide + H2O -> ?; Streptomyces griseus [Qasim 2013]
- succinyl-Ala-Ala-Pro-X-7-amido-4-methylcoumarin + H2O -> ?; Streptomyces griseus [Qasim 2013]

Inhibitors (-):
- OMTKY3 inhibitor variant screening, overview; Streptomyces griseus [Qasim 2013]
- Benzyloxycarbonyl-Arg-Ile-phenylalanylaldehyde; Streptomyces griseus [Tomkinson 1992]
- Benzyloxycarbonyl-Arg-Leu-phenylalanylaldehyde; Streptomyces griseus [Tomkinson 1992]
- Bovine pancreatic trypsin inhibitor (Kunitz); Streptomyces griseus [Christensen 1985]
- chymostatin; Streptomyces griseus [Delbaere 1985, Delbaere 1980]
- protein inhibitor S13D14Y15-OMTKY3 (a OMTKY3 mutant variant, recombinantly produced in Escherichia coli strain RV308 and purified, slight inhibition, overview); Streptomyces griseus [Qasim 2013]
- protein inhibitor S13D14Y15G18I19K21-OMTKY3 (a OMTKY3 mutant variant, recombinantly produced in Escherichia coli strain RV308 and purified, slight inhibition, overview. S13D14Y15G18I19K21 OMTKY3 inhibits Streptomyces griseus protease B, EC 3.4.21.81, 10times more strongly than Streptomyces griseus protease A); Streptomyces griseus [Qasim 2013]
- Soybean trypsin inhibitor; Streptomyces griseus [Christensen 1985]
- Streptomyces subtilisin inhibitor; Streptomyces griseus [Christensen 1985]
- Turkey ovomucoid third domain; Streptomyces griseus [Ardelt 1985]

KM:
- 0.02 mM for Acetyl-Pro-Ala-Pro-Phe-Leu-NH2; Streptomyces griseus [Mauer 1978]
- 0.045 mM for Succinyl-Ala-Ala-Pro-Phe-4-methylcoumarin 7-amide; Streptomyces griseus [Christensen 1985]
- 0.047 mM for succinyl-Ala-Ala-Pro-Phe 4-nitroanilide; Streptomyces griseus [Christensen 1985]
- 0.15 mM for Acetyl-Pro-Ala-Pro-Phe-Tyr-NH2; Streptomyces griseus [Mauer 1978]
- 0.45 mM for Acetyl-Pro-Ala-Leu-Phe-NH2; Streptomyces griseus [Bauer 1980]
- 0.54 mM for Acetyl-Pro-Ala-Pro-Phe-NH2; Streptomyces griseus [Bauer 1980, Mauer 1978]
- 0.87 mM for Acetyl-Pro-Ala-Pro-Trp-NH2; Streptomyces griseus [Mauer 1978]
- 1.4 mM for Acetyl-Pro-Ala-Pro-Tyr-NH2; Streptomyces griseus [Mauer 1978]

kcat:
- 0.04 s-1 for Acetyl-Ala-Ala-Tyr-4-methylcoumarin 7-amide; Streptomyces griseus [Christensen 1985]
- 0.1 s-1 for Acetyl-Pro-Ala-Pro-Trp-NH2; Streptomyces griseus [Mauer 1978]
- 10.1 s-1 for Acetyl-Pro-Ala-Pro-Tyr-NH2; Streptomyces griseus [Mauer 1978]
- 20 s-1 for Acetyl-Pro-Ala-Pro-Phe-Leu-NH2; Streptomyces griseus [Mauer 1978]
- 285 s-1 for succinyl-Ala-Ala-Pro-Phe 4-nitroanilide; Streptomyces griseus [Christensen 1985]
- 5.1 s-1 for Acetyl-Pro-Ala-Leu-Phe-NH2; Streptomyces griseus [Bauer 1980]
- 5.8 s-1 for Acetyl-Pro-Ala-Pro-Phe-NH2; Streptomyces griseus [Bauer 1980, Mauer 1978]
- 56.8 s-1 for Acetyl-Pro-Ala-Pro-Phe-Tyr-NH2; Streptomyces griseus [Mauer 1978]
- 6.9 s-1 for Succinyl-Ala-Ala-Pro-Phe-4-methylcoumarin 7-amide; Streptomyces griseus [Christensen 1985]

Localisation:
- extracellular; Streptomyces griseus [Henderson 1987]

Source tissue:
- commercial preparation (requires further purification); Streptomyces griseus [Qasim 2013]

pH optimum:
- 5-8.3 (assay at); Streptomyces griseus [Qasim 2013]

Temperature optimum:
- 25 °C (assay at); Streptomyces griseus [Christensen 1985]

Crystal structure:
- 1.8 A resolution structure; Streptomyces griseus [James 1980, Sielecki 1979, Delbaere 1985]
- active-site geometry; Streptomyces griseus [Brayer 1978b]
- crystallographic re-investigation into structure of proteinase A reveals an acyl-enzyme intermediate; Streptomyces griseus [Blanchard 1994]
- in complex with acetyl-Pro-Ala-Pro-Phe-OH, acetyl-Pro-Ala-Pro-Tyr-OH and acetyl-Pro-Ala-Pro-phenylalanylaldehyde; Streptomyces griseus [James 1980]
- in the native conformation; Streptomyces griseus [James 1980, Sielecki 1979]
- of the complex between chymostatin and protease A; Streptomyces griseus [Delbaere 1985, Delbaere 1980]
- structure at 2.8 A resolution; Streptomyces griseus [Brayer 1978a, Brayer 1978b]

Cloning:
- gene structure; Streptomyces griseus [Henderson 1987]

Purification:
- further purification of a commercial preparation; Streptomyces griseus [Qasim 2013]

Names used:
- SGPA; Streptomyces griseus [Qasim 2013]
- Streptomyces griseus protease A; Streptomyces griseus [Qasim 2013]

References:
[Ardelt 1985] Ardelt, W.; Laskowski, M. Turkey ovomucoid third domain inhibits eight different serine proteinases of varied specificity on the same ...Leu18-Glu19 ... reactive site (1985), Biochemistry, 24, 5313-5320.
[Henderson 1987] Henderson, G.; Krygsman, P.; Liu, C.J.; Davey, C.C.; Malek, L.T. Characterization and structure of genes for proteases A and B from Streptomyces griseus (1987), J. Bacteriol., 169, 3778-3784.
[James 1980] James, M.N.G.; Sielecki, A.R.; Brayer, G.D.; Delbaere, L.T.J. Structures of product and inhibitor complexes of Streptomyces griseus protease A at 1.8 A resolution. A model for serine protease catalysis (1980), J. Mol. Biol., 144, 43-88.
[Sielecki 1979] Sielecki, A.R.; Hendrickson, W.A.; Broughton, C.G.; Delbaere, L.T.J.; Brayer, G.D.; James, M.N.G. Protein structure refinement: Streptomyces griseus serine protease A at 1.8 A resolution (1979), J. Mol. Biol., 134, 781-804.
[Delbaere 1985] Delbaere, L.T.J.; Brayer, G.D. The 1.8 A structure of the complex between chymostatin and Streptomyces griseus protease A. A model for serine protease catalytic tetrahedral intermediates (1985), J. Mol. Biol., 183, 89-103.
[Bauer 1980] Bauer, C.A. Active centers of alpha-chymotrypsin and of Streptomyces griseus proteases 1 and 3. S2-P2 enzyme-substrate interactions (1980), Eur. J. Biochem., 105, 565-570.
[Delbaere 1980] Delbaere, L.T.J.; Brayer, G.D. Structure of the complex formed between the bacterial-produced inhibitor chymostatin and the serine enzyme Streptomyces griseus protease A (1980), J. Mol. Biol., 139, 45-51.
[Mauer 1978] Mauer, C.A. Active centers of Streptomyces griseus protease 1, Streptomyces griseus protease 3, and alpha-chymotrypsin: enzyme-substrate interactions (1978), Biochemistry, 17, 375-380.
[Blanchard 1994] Blanchard, H.; James, M.N.G. A crystallographic re-investigation into the structure of Streptomyces griseus proteinase A reveals an acyl-enzyme intermediate (1994), J. Mol. Biol., 241, 574-587.
[Tomkinson 1992] Tomkinson, N.P.; Galpin, I.J.; Beynon, R.J. Synthetic analogues of chymostatin. Inhibition of chymotrypsin and Streptomyces griseus proteinase A (1992), Biochem. J., 286, 475-480.
[Brayer 1978a] Brayer, G.D.; Delbaere, L.T.J.; James, M.N.G. Molecular structure of crystalline Streptomyces griseus protease A at 2.8 A resolution. I. Crystallization, data collection and structural analysis (1978), J. Mol. Biol., 124, 243-259.
[Brayer 1978b] Brayer, G.D.; Delbaere, L.T.J.; James, M.N.G. Molecular structure of crystalline Streptomyces griseus protease A at 2.8 A resolution. II. Molecular conformation, comparison with alpha-chymotrypsin and active-site geometry (1978), J. Mol. Biol., 124, 261-283.
[Christensen 1985] Christensen, U.; Ishida, S.; Ishii, S.I.; Mitsui, Y.; Iitaka, Y.; McClarin, J.; Langridge, R. Interactions of Streptomyces subtilisin inhibitor with Streptomyces griseus proteases A and B. Enzyme kinetic and computer simulation studies (1985), J. Biochem., 98, 1263-1274.
[Qasim 2013] Qasim, M.A.; Wang, L.; Qasim, S.; Lu, S.; Lu, W.; Wynn, R.; Yi, Z.P.; Laskowski, M. Additivity-based design of the strongest possible turkey ovomucoid third domain inhibitors for porcine pancreatic elastase (PPE) and Streptomyces griseus protease B (SGPB) (2013), FEBS Lett., 587, 3021-3026.